RNA polymerase sigma factor FliA (fliA, b1922, UniProt P0AEM6)

Organism: Escherichia coli K-12 MG1655
General function: transcription initiation from bacterial-type RNA polymerase promoter
Specific function: Sigma factors are initiation factors that promote the attachment of RNA polymerase to specific initiation sites and are then released. This sigma factor controls the expression of flagella-related genes.

Gene Ontology:
Function: cytoplasm; DNA binding; DNA-directed RNA polymerase activity; sequence-specific DNA binding transcription factor activity; sigma factor activity; sporulation resulting in formation of a cellular spore; transcription initiation from bacterial-type RNA polymerase promoter